OptFlux repository model iCyj826: Transport
Organism: an organism that the file does not name
117 reactions and 85 genes.
The model file names no subsystems; reactions are grouped by the subsystem or pathway that their identifiers have in BiGG, VMH, KEGG or MetaCyc, so a group may be only a fragment of its pathway.

- 3 ADP [cytosol] + 3 Phosphate [cytosol] + 14 H+ [thylakoid Lumen] → 3 H2O [cytosol] + 11 H+ [cytosol] + 3 ATP [cytosol]. ATP Synthase (EC 3.6.3.14), encoded by (Cyan7822_4026) and (Cyan7822_4027) and (Cyan7822_5501) and (Cyan7822_5502) and (Cyan7822_5503) and (Cyan7822_5505) and (Cyan7822_5506) and (Cyan7822_5507).
- 3 ADP [cytosol] + 3 Phosphate [cytosol] + 14 H+ [periplasm] → 3 H2O [cytosol] + 11 H+ [cytosol] + 3 ATP [cytosol]. ATP synthase (four protons for one ATP) (periplasm) (EC 3.6.3.14), encoded by (Cyan7822_4026) and (Cyan7822_4027) and (Cyan7822_5501) and (Cyan7822_5502) and (Cyan7822_5503) and (Cyan7822_5505) and (Cyan7822_5506) and (Cyan7822_5507).
- Plastoquinone A [thylakoid Lumen] + S-Dihydroorotate [cytosol] → Plastoquinol-9 [thylakoid Lumen] + Orotate [cytosol]. dihydoorotic acid dehydrogenase (plastoquinone9) (EC 1.3.3.1), encoded by Cyan7822_3034 or Cyan7822_5375.
- H2O [cytosol] + ATP [cytosol] + K+ [periplasm] → H+ [cytosol] + ADP [cytosol] + Phosphate [cytosol] + K+ [cytosol]. potassium transport via ABC system (EC 3.6.3.12), encoded by Cyan7822_3295 and Cyan7822_3298 and Cyan7822_3297.
- H+ [periplasm] + K+ [periplasm] → H+ [cytosol] + K+ [cytosol]. potassium irreversible transport via proton symporter, encoded by Cyan7822_2205.
- K+ [periplasm] ⇌ K+ [cytosol]. potassium transport via voltage-gated ion channel, encoded by Cyan7822_0805.
- H+ [periplasm] + L-Alanine [periplasm] ⇌ L-Alanine [cytosol] + H+ [cytosol]. L-alanine transport via proton symport, encoded by Cyan7822_3446.
- H+ [periplasm] + Ca2+ [cytosol] → H+ [cytosol] + Ca2+ [periplasm]. calcium transport via proton antiporter (EC 2.A.19.-.-), encoded by Cyan7822_5436.
- Ca2+ [extracellular] ⇌ Ca2+ [periplasm]. calcium (Ca+2) transport via diffusion (extracellular to periplasm), no gene assigned.
- H+ [periplasm] + K+ [cytosol] → H+ [cytosol] + K+ [periplasm]. potassium transport out via proton antiport, encoded by Cyan7822_2828.
- Mg [cytosol] ⇌ Mg [periplasm]. magnesium transport via permease (no H+), encoded by Cyan7822_1002.
- Mg [extracellular] ⇌ Mg [periplasm]. magnesium (Mg+2) transport via diffusion (extracellular to periplasm) (EC 1.A.35.-.-), no gene assigned.
- H+ [periplasm] + Na+ [cytosol] → H+ [cytosol] + Na+ [periplasm]. Proton sodium antiport, encoded by Cyan7822_0537 or Cyan7822_1685 or Cyan7822_2844 or Cyan7822_1096 or Cyan7822_4932.
- H2O [cytosol] + ATP [cytosol] + Ca2+ [cytosol] → H+ [cytosol] + ADP [cytosol] + Phosphate [cytosol] + Ca2+ [periplasm]. calcium efflux  via ABC system (EC 3.6.3.-, 3.6.3.8, 7.2.2.h), encoded by Cyan7822_0184.
- H2O [cytosol] + ATP [cytosol] + Cu2+ [cytosol] → H+ [cytosol] + ADP [cytosol] + Phosphate [cytosol] + Cu2+ [periplasm]. Copper transport via ABC system, encoded by Cyan7822_4010 or Cyan7822_1967 or Cyan7822_4242.
- Cu2+ [extracellular] ⇌ Cu2+ [periplasm]. copper (Cu+2) transport via diffusion (extracellular to periplasm), no gene assigned.
- ATP [cytosol] + CoA [cytosol] + H+ [periplasm] + Decanoate [periplasm] ⇌ PPi [cytosol] + AMP [cytosol] + Decanoyl-CoA [cytosol]. fatty-acid-CoA ligase (decanoate transport via vectoral Co-A coupling) (EC 6.2.1.3), encoded by Cyan7822_0163 or Cyan7822_4842 or Cyan7822_5813 or Cyan7822_5861 or Cyan7822_5887 or Cyan7822_5889 or Cyan7822_5976 or Cyan7822_5977 or Cyan7822_5978 or Cyan7822_5886.
- ATP [cytosol] + CoA [cytosol] + H+ [periplasm] + ddca [periplasm] ⇌ PPi [cytosol] + AMP [cytosol] + Lauroyl-CoA [cytosol]. fatty-acid-CoA ligase (dodecanoate transport via vectoral Co-A coupling) (EC 6.2.1.3), encoded by Cyan7822_0163 or Cyan7822_4842 or Cyan7822_5813 or Cyan7822_5861 or Cyan7822_5887 or Cyan7822_5889 or Cyan7822_5976 or Cyan7822_5977 or Cyan7822_5978 or Cyan7822_5886.
- ATP [cytosol] + CoA [cytosol] + H+ [periplasm] + Myristic acid [periplasm] ⇌ PPi [cytosol] + AMP [cytosol] + Myristoyl-CoA [cytosol]. fatty-acid-CoA ligase (tetradecanoate transport via vectoral Co-A coupling) (EC 6.2.1.3), encoded by Cyan7822_0163 or Cyan7822_4842 or Cyan7822_5813 or Cyan7822_5861 or Cyan7822_5887 or Cyan7822_5889 or Cyan7822_5976 or Cyan7822_5977 or Cyan7822_5978 or Cyan7822_5886.
- ATP [cytosol] + CoA [cytosol] + H+ [periplasm] + tetradecenoate [periplasm] ⇌ PPi [cytosol] + AMP [cytosol] + Tetradecenoyl-CoA [cytosol]. fatty-acid-CoA ligase (tetradecenoate transport via vectoral Co-A coupling) (EC 6.2.1.3), encoded by Cyan7822_0163 or Cyan7822_4842 or Cyan7822_5813 or Cyan7822_5861 or Cyan7822_5887 or Cyan7822_5889 or Cyan7822_5976 or Cyan7822_5977 or Cyan7822_5978 or Cyan7822_5886.
- ATP [cytosol] + CoA [cytosol] + H+ [periplasm] + Palmitate [periplasm] ⇌ PPi [cytosol] + AMP [cytosol] + Palmitoyl-CoA [cytosol]. fatty-acid-CoA ligase (hexadecanoate transport via vectoral Co-A coupling) (EC 6.2.1.3), encoded by Cyan7822_0163 or Cyan7822_4842 or Cyan7822_5813 or Cyan7822_5861 or Cyan7822_5887 or Cyan7822_5889 or Cyan7822_5976 or Cyan7822_5977 or Cyan7822_5978 or Cyan7822_5886.
- ATP [cytosol] + CoA [cytosol] + H+ [periplasm] + hexadecenoate [periplasm] ⇌ PPi [cytosol] + AMP [cytosol] + Hexadecenoyl-CoA [cytosol]. fatty-acid-CoA ligase (hexadecenoate transport via vectoral Co-A coupling) (EC 6.2.1.3), encoded by Cyan7822_0163 or Cyan7822_4842 or Cyan7822_5813 or Cyan7822_5861 or Cyan7822_5887 or Cyan7822_5889 or Cyan7822_5976 or Cyan7822_5977 or Cyan7822_5978 or Cyan7822_5886.
- ATP [cytosol] + CoA [cytosol] + H+ [periplasm] + ocdca [periplasm] ⇌ PPi [cytosol] + AMP [cytosol] + strcoa [cytosol]. fatty-acid-CoA ligase (octadecanoate transport via vectoral Co-A coupling) (EC 6.2.1.3), encoded by Cyan7822_0163 or Cyan7822_4842 or Cyan7822_5813 or Cyan7822_5861 or Cyan7822_5887 or Cyan7822_5889 or Cyan7822_5976 or Cyan7822_5977 or Cyan7822_5978 or Cyan7822_5886.
- ATP [cytosol] + CoA [cytosol] + H+ [periplasm] + octadecenoate [periplasm] ⇌ PPi [cytosol] + AMP [cytosol] + Octadecenoyl-CoA [cytosol]. fatty-acid-CoA ligase (octadecenoate transport via vectoral Co-A coupling) (EC 6.2.1.3), encoded by Cyan7822_0163 or Cyan7822_4842 or Cyan7822_5813 or Cyan7822_5861 or Cyan7822_5887 or Cyan7822_5889 or Cyan7822_5976 or Cyan7822_5977 or Cyan7822_5978 or Cyan7822_5886.
- ATP [cytosol] + CoA [cytosol] + H+ [periplasm] + Hexanoate [periplasm] ⇌ PPi [cytosol] + AMP [cytosol] + Hexanoyl-CoA [cytosol]. fatty-acid-CoA ligase (hexanoate transport via vectoral Co-A coupling) (EC 6.2.1.3), encoded by Cyan7822_0163 or Cyan7822_4842 or Cyan7822_5813 or Cyan7822_5861 or Cyan7822_5887 or Cyan7822_5889 or Cyan7822_5976 or Cyan7822_5977 or Cyan7822_5978 or Cyan7822_5886.
- ATP [cytosol] + CoA [cytosol] + H+ [periplasm] + octanoate [periplasm] ⇌ PPi [cytosol] + AMP [cytosol] + Octanoyl-CoA [cytosol]. fatty-acid-CoA ligase (octanoate transport via vectoral Co-A coupling) (EC 6.2.1.3), encoded by Cyan7822_0163 or Cyan7822_4842 or Cyan7822_5813 or Cyan7822_5861 or Cyan7822_5887 or Cyan7822_5889 or Cyan7822_5976 or Cyan7822_5977 or Cyan7822_5978 or Cyan7822_5886.
- H2O [cytosol] + ATP [cytosol] → ADP [cytosol] + Phosphate [cytosol] + H+ [periplasm]. proton-translocating ATPase (EC 3.6.3.6), no gene assigned.
- Photosystem 1 photon [extracellular] ⇌ Photosystem 1 photon [periplasm]. Photon transport ext, no gene assigned.
- Photosystem 1 photon [periplasm] ⇌ Photosystem 1 photon [cytosol]. Photon transport pp, no gene assigned.
- Photosystem 2 photon [extracellular] ⇌ Photosystem 2 photon [periplasm]. Photon transport ext, no gene assigned.
- Photosystem 2 photon [periplasm] ⇌ Photosystem 2 photon [cytosol]. Photon transport pp, no gene assigned.
- O2 [cytosol] ⇌ O2 [thylakoid Lumen]. Oxygen transport ltr, no gene assigned.
- H2O [cytosol] ⇌ H2O [thylakoid Lumen]. Water transport ltr, no gene assigned.
- CO [extracellular] ⇌ CO [periplasm]. CO transport via diffusion (extracellular to periplasm), no gene assigned.
- CO [periplasm] ⇌ CO [cytosol]. CO transport via diffusion, no gene assigned.
- D-Glutamate [extracellular] ⇌ D-Glutamate [periplasm]. D-Glutamate transport via diffusion (extracellular to periplasm), no gene assigned.
- N-Acetyl-D-mannosamine [extracellular] ⇌ N-Acetyl-D-mannosamine [periplasm]. N-acetyl-D-mannosamine transport via diffusion (extracellular to periplasm), no gene assigned.
- H+ [periplasm] + N-Acetyl-D-mannosamine [periplasm] → H+ [cytosol] + N-Acetyl-D-mannosamine [cytosol]. N-acetyl-D-mannosamine proton symport, no gene assigned.
- L-Arginine [extracellular] ⇌ L-Arginine [periplasm]. L-arginine transport via diffusion (extracellular to periplasm), no gene assigned.
- L-Arginine [periplasm] → L-Arginine [cytosol]. Arginine transport via diffusion, no gene assigned.
- L-Asparagine [extracellular] ⇌ L-Asparagine [periplasm]. L-asparagine transport via diffusion (extracellular to periplasm), no gene assigned.
- H+ [periplasm] + L-Asparagine [periplasm] → H+ [cytosol] + L-Asparagine [cytosol]. L-asparagine transport via proton symport, no gene assigned.
- CO2 [extracellular] ⇌ CO2 [periplasm]. CO2 transport via diffusion (extracellular to periplasm), no gene assigned.
- Co2+ [extracellular] ⇌ Co2+ [periplasm]. cobalt (Co+2) transport via diffusion (extracellular to periplasm), no gene assigned.
- H2O [cytosol] + ATP [cytosol] + Co2+ [periplasm] → H+ [cytosol] + ADP [cytosol] + Phosphate [cytosol] + Co2+ [cytosol]. Cobalt-ABC transport, encoded by Cyan7822_5534 and Cyan7822_2261 and Cyan7822_3411.
- Co2+ [cytosol] ⇌ Co2+ [periplasm]. cobalt transport via permease (no H+), encoded by Cyan7822_5474 or Cyan7822_1002.
- D-Alanine [extracellular] ⇌ D-Alanine [periplasm]. D-Alanine transport via diffusion (extracellular to periplasm), no gene assigned.
- H+ [periplasm] + D-Alanine [periplasm] ⇌ H+ [cytosol] + D-Alanine [cytosol]. D-alanine transport via proton symport (EC 2.A.3.1.-), encoded by Cyan7822_3446.
- D-Lactate [extracellular] ⇌ D-Lactate [periplasm]. D-lactate transport via diffusion (extracellular to periplasm), no gene assigned.
- Ethanol [extracellular] ⇌ Ethanol [periplasm]. ethanol transport via diffusion (extracellular to periplasm), no gene assigned.
- Ethanol [periplasm] ⇌ Ethanol [cytosol]. ethanol reversible transport, no gene assigned.
- Fe2+ [extracellular] ⇌ Fe2+ [periplasm]. iron (II) transport via diffusion (extracellular to periplasm), no gene assigned.
- H2O [cytosol] + ATP [cytosol] + Fe2+ [periplasm] → H+ [cytosol] + ADP [cytosol] + Phosphate [cytosol] + Fe2+ [cytosol]. iron (II) transport via ABC system (periplasm), encoded by Cyan7822_3307.
- fe3 [extracellular] ⇌ fe3 [periplasm]. iron (III) transport via diffusion (extracellular to periplasm), no gene assigned.
- H2O [cytosol] + ATP [cytosol] + fe3 [periplasm] → H+ [cytosol] + ADP [cytosol] + Phosphate [cytosol] + fe3 [cytosol]. Fe3+-ABC transport (EC 3.6.3.30, 7.2.2.e), encoded by Cyan7822_4659 and Cyan7822_2756 and Cyan7822_4253.
- Formate [extracellular] ⇌ Formate [periplasm]. formate transport via diffusion (extracellular to periplasm), no gene assigned.
- Formate [periplasm] ⇌ Formate [cytosol]. formate transport via diffusion, no gene assigned.
- Galactose [extracellular] ⇌ Galactose [periplasm]. D-galactose transport via diffusion (extracellular to periplasm), no gene assigned.
- L-Glutamine [extracellular] ⇌ L-Glutamine [periplasm]. L-glutamine transport via diffusion (extracellular to periplasm), no gene assigned.
- H2O [cytosol] + ATP [cytosol] + L-Glutamine [periplasm] → H+ [cytosol] + ADP [cytosol] + L-Glutamine [cytosol] + Phosphate [cytosol]. L-Glutamine-ABC transport (EC 3.6.3.21, 7.4.2.1), encoded by Cyan7822_2276.
- L-Glutamate [extracellular] ⇌ L-Glutamate [periplasm]. L-glutamate transport via diffusion (extracellular to periplasm), no gene assigned.
- Glycolate [extracellular] ⇌ Glycolate [periplasm]. glycolate transport via diffusion (extracellular to periplasm), no gene assigned.
- Glycine [extracellular] ⇌ Glycine [periplasm]. Glycine transport via diffusion (extracellular to periplasm), no gene assigned.
- H+ [periplasm] + Glycine [periplasm] ⇌ H+ [cytosol] + Glycine [cytosol]. glycine transport via proton symport (EC 2.A.3.1.-), encoded by Cyan7822_3446.
- H2O [extracellular] ⇌ H2O [periplasm]. H2O transport via diffusion (extracellular to periplasm), no gene assigned.
- H2S [extracellular] ⇌ H2S [periplasm]. h2s transport via diffusion (extracellular to periplasm), no gene assigned.
- H2 [extracellular] ⇌ H2 [periplasm]. hydrogen transport via diffusion (extracellular to periplasm), no gene assigned.
- H2 [cytosol] ⇌ H2 [periplasm]. hydrogen transport, no gene assigned.
- H+ [extracellular] → H+ [periplasm]. proton transport via diffusion (extracellular to periplasm), no gene assigned.
- L-Isoleucine [extracellular] ⇌ L-Isoleucine [periplasm]. L-isoleucine transport via diffusion (extracellular to periplasm), no gene assigned.
- H2O [cytosol] + ATP [cytosol] + L-Isoleucine [periplasm] → H+ [cytosol] + ADP [cytosol] + Phosphate [cytosol] + L-Isoleucine [cytosol]. L-Isoleucine-ABC transport (EC 3.6.3.22), encoded by Cyan7822_5340 and Cyan7822_5183 and Cyan7822_5393 and Cyan7822_3735 and Cyan7822_3736.
- K+ [extracellular] ⇌ K+ [periplasm]. potassium transport via diffusion (extracellular to periplasm) (EC 1.A.1.-.-), no gene assigned.
- L-Leucine [extracellular] ⇌ L-Leucine [periplasm]. L-leucine transport via diffusion (extracellular to periplasm), no gene assigned.
- H2O [cytosol] + ATP [cytosol] + L-Leucine [periplasm] → H+ [cytosol] + ADP [cytosol] + Phosphate [cytosol] + L-Leucine [cytosol]. L-leucine transport via ABC system, encoded by Cyan7822_5340 and Cyan7822_5183 and Cyan7822_5393 and Cyan7822_3735 and Cyan7822_3736.
- L-Lactate [extracellular] ⇌ L-Lactate [periplasm]. L-lactate transport via diffusion (extracellular to periplasm), no gene assigned.
- D-Methionine [extracellular] ⇌ D-Methionine [periplasm]. D-methionine transport via diffusion (extracellular to periplasm), no gene assigned.
- H2O [cytosol] + ATP [cytosol] + D-Methionine [periplasm] → H+ [cytosol] + ADP [cytosol] + Phosphate [cytosol] + D-Methionine [cytosol]. D-methionine transport via ABC system, encoded by Cyan7822_0756.
- L-Methionine [extracellular] ⇌ L-Methionine [periplasm]. L-methionine transport via diffusion (extracellular to periplasm), no gene assigned.
- H2O [cytosol] + ATP [cytosol] + L-Methionine [periplasm] → H+ [cytosol] + ADP [cytosol] + Phosphate [cytosol] + L-Methionine [cytosol]. L-methionine transport via ABC system, encoded by Cyan7822_0756.
- Mn2+ [extracellular] ⇌ Mn2+ [periplasm]. Manganese (Mn+2) transport via diffusion (extracellular to periplasm), no gene assigned.
- H2O [cytosol] + ATP [cytosol] + Mn2+ [periplasm] → H+ [cytosol] + ADP [cytosol] + Phosphate [cytosol] + Mn2+ [cytosol]. manganese transport via ABC system (EC 3.6.3.35), encoded by Cyan7822_4490 and Cyan7822_4489 and Cyan7822_4491.
- Molybdate [extracellular] ⇌ Molybdate [periplasm]. molybdate transport via diffusion (extracellular to periplasm), no gene assigned.
- Na+ [extracellular] ⇌ Na+ [periplasm]. sodium transport via diffusion (extracellular to periplasm), no gene assigned.
- NH3 [extracellular] ⇌ NH3 [periplasm]. ammonia transport via diffusion (extracellular to periplasm), no gene assigned.
- Ni2+ [extracellular] ⇌ Ni2+ [periplasm]. nickel transport via diffusion (extracellular to periplasm), no gene assigned.
- H2O [cytosol] + ATP [cytosol] + Ni2+ [periplasm] → H+ [cytosol] + ADP [cytosol] + Phosphate [cytosol] + Ni2+ [cytosol]. nickel transport via ABC system (EC 3.6.3.24), encoded by Cyan7822_5534 and Cyan7822_2261 and Cyan7822_3411.
- Nitrite [extracellular] ⇌ Nitrite [periplasm]. nitrite transport via diffusion (extracellular to periplasm), no gene assigned.
- Nitrate [extracellular] ⇌ Nitrate [periplasm]. nitrate transport via diffusion (extracellular to periplasm), no gene assigned.
- H+ [periplasm] + Nitrate [periplasm] ⇌ H+ [cytosol] + Nitrate [cytosol]. nitrate transport via proton symport, encoded by Cyan7822_3926.
- O2 [extracellular] ⇌ O2 [periplasm]. oxygen transport via diffusion (extracellular to periplasm), no gene assigned.
- Phosphate [extracellular] ⇌ Phosphate [periplasm]. phosphate transport via diffusion (extracellular to periplasm), no gene assigned.
- L-Proline [extracellular] ⇌ L-Proline [periplasm]. L-proline transport via diffusion (extracellular to periplasm), no gene assigned.
- Sulfate [extracellular] ⇌ Sulfate [periplasm]. sulfate transport via diffusion (extracellular to periplasm), no gene assigned.
- H2O [cytosol] + ATP [cytosol] + Sulfate [periplasm] → H+ [cytosol] + ADP [cytosol] + Phosphate [cytosol] + Sulfate [cytosol]. sulfate transport via ABC system (periplasm) (EC 3.6.3.25), encoded by Cyan7822_0564 and Cyan7822_0560 and Cyan7822_0562 and Cyan7822_0563.
- tungstate [extracellular] ⇌ tungstate [periplasm]. tungstate transport via diffusion (extracellular to periplasm), no gene assigned.
- H2O [cytosol] + ATP [cytosol] + tungstate [periplasm] ⇌ H+ [cytosol] + ADP [cytosol] + Phosphate [cytosol] + tungstate [cytosol]. tungstate transporter, encoded by Cyan7822_2544.
- L-Valine [extracellular] ⇌ L-Valine [periplasm]. L-valine transport via diffusion (extracellular to periplasm), no gene assigned.
- H2O [cytosol] + ATP [cytosol] + L-Valine [periplasm] → H+ [cytosol] + ADP [cytosol] + Phosphate [cytosol] + L-Valine [cytosol]. L-valine transport via ABC system, encoded by Cyan7822_5340 and Cyan7822_5183 and Cyan7822_5393 and Cyan7822_3735 and Cyan7822_3736.
- Zn2+ [extracellular] ⇌ Zn2+ [periplasm]. zinc (Zn+2) transport via diffusion (extracellular to periplasm), no gene assigned.
- D-Glucose [extracellular] → D-Glucose [periplasm]. Glucose transport via diffusion (extracellular to periplasm), no gene assigned.
- D-Glucose [periplasm] → D-Glucose [cytosol]. Glucose transport via diffusion, no gene assigned.
- H2CO3 [extracellular] → H2CO3 [periplasm]. H2CO3 transport via diffusion (extracellular to periplasm), no gene assigned.
- H2O [cytosol] + ATP [cytosol] + H2CO3 [periplasm] → H+ [cytosol] + ADP [cytosol] + Phosphate [cytosol] + H2CO3 [cytosol]. Bicarbonate transport system via ABC transporter, encoded by Cyan7822_1751 and Cyan7822_1752 and Cyan7822_1753 and Cyan7822_1750.
- H2CO3 [cytosol] ⇌ H2CO3 [carboxysome]. Diffusion transport, no gene assigned.
- Galactose [extracellular] → Galactose [periplasm]. Galactose transport via diffusion (extracellular to periplasm), no gene assigned.
- S-Adenosyl-L-methionine [extracellular] → S-Adenosyl-L-methionine [periplasm]. SAM transport via diffusion (extracellular to periplasm), no gene assigned.
- H+ [periplasm] + S-Adenosyl-L-methionine [periplasm] → H+ [cytosol] + S-Adenosyl-L-methionine [cytosol]. S-adenosyl-L-methionine transport in via proton symport, encoded by Cyan7822_2882.
- 2-Phosphoglycolate [carboxysome] → 2-Phosphoglycolate [cytosol]. 2-Phosphoglycolate transport via diffusion (carboxysome), no gene assigned.
- 3-Phosphoglycerate [carboxysome] ⇌ 3-Phosphoglycerate [cytosol]. 3-Phosphoglycerate transport via diffusion (carboxysome), no gene assigned.
- H+ [cytosol] ⇌ H+ [carboxysome]. H+ transport via diffusion (carboxysome), no gene assigned.
- H2O [cytosol] ⇌ H2O [carboxysome]. H2O transport via diffusion (carboxysome), no gene assigned.
- O2 [cytosol] ⇌ O2 [carboxysome]. Diffusion transport, no gene assigned.
- D-Ribulose 1,5-bisphosphate [cytosol] ⇌ D-Ribulose 1,5-bisphosphate [carboxysome]. D-Ribulose 1,5-bisphosphate transport via diffusion (carboxysome), no gene assigned.
- N2 [periplasm] ⇌ N2 [cytosol]. nitrogen transport diffusion, no gene assigned.
- H+ [periplasm] + L-Aspartate [periplasm] → L-Aspartate [cytosol] + H+ [cytosol]. Aspartate-H+ symport, no gene assigned.
- H2O [periplasm] ⇌ H2O [cytosol]. H2O transport via diffusion (periplasm), no gene assigned.
- H2O [cytosol] + ATP [cytosol] + Phosphate [periplasm] → H+ [cytosol] + ADP [cytosol] + 2 Phosphate [cytosol]. phosphate transport via ABC system (uptake, periplasm) (EC 3.6.3.27, 3.A.1.7.-, 7.3.2.1), encoded by (Cyan7822_5761 or Cyan7822_0708 or Cyan7822_1099 or Cyan7822_1123 or Cyan7822_3530 or Cyan7822_3535) and (Cyan7822_5763 or Cyan7822_1121 or Cyan7822_3537) and (Cyan7822_5764 or Cyan7822_1120 or Cyan7822_3533 or Cyan7822_3534 or Cyan7822_3538) and (Cyan7822_5762 or Cyan7822_1122 or Cyan7822_3531 or Cyan7822_3536).

Genes: Cyan7822_4026, Cyan7822_4027, Cyan7822_5501, Cyan7822_5502, Cyan7822_5503, Cyan7822_5505, Cyan7822_5506, Cyan7822_5507, Cyan7822_3034, Cyan7822_5375, Cyan7822_3295, Cyan7822_3298, Cyan7822_3297, Cyan7822_1751, Cyan7822_1752, Cyan7822_1753, Cyan7822_1750, Cyan7822_2205, Cyan7822_0805, Cyan7822_5340, Cyan7822_5183, Cyan7822_5393, Cyan7822_3735, Cyan7822_3736, Cyan7822_0756, Cyan7822_5534, Cyan7822_2261, Cyan7822_3411, Cyan7822_3926, Cyan7822_4659, Cyan7822_2756, Cyan7822_4253, Cyan7822_3446, Cyan7822_5436, Cyan7822_2276, Cyan7822_0564, Cyan7822_0560, Cyan7822_0562, Cyan7822_0563, Cyan7822_2882, Cyan7822_5474, Cyan7822_1002, Cyan7822_2544, Cyan7822_2828, Cyan7822_4490, Cyan7822_4489, Cyan7822_4491, Cyan7822_0537, Cyan7822_1685, Cyan7822_2844, Cyan7822_1096, Cyan7822_4932, Cyan7822_0184, Cyan7822_3307, Cyan7822_4010, Cyan7822_1967, Cyan7822_4242, Cyan7822_0163, Cyan7822_4842, Cyan7822_5813, Cyan7822_5861, Cyan7822_5887, Cyan7822_5889, Cyan7822_5976, Cyan7822_5977, Cyan7822_5978, Cyan7822_5886, Cyan7822_5761, Cyan7822_0708, Cyan7822_1099, Cyan7822_1123, Cyan7822_3530, Cyan7822_3535, Cyan7822_5763, Cyan7822_1121, Cyan7822_3537, Cyan7822_5764, Cyan7822_1120, Cyan7822_3533, Cyan7822_3534, Cyan7822_3538, Cyan7822_5762, Cyan7822_1122, Cyan7822_3531, Cyan7822_3536